lutein isomerase
Rhea reaction RHEA:12729

Enzyme classification: EC 5.3.3.22, lutein isomerase
Equation: lutein = (3R,3'S)-zeaxanthin
Left side:
- lutein: CHEBI:28838; formula C40H56O2, charge 0; SMILES CC1=C[C@H](O)CC(C)(C)[C@H]1/C=C/C(C)=C/C=C/C(C)=C/C=C/C=C(C)/C=C/C=C(C)/C=C/C1=C(C)C[C@@H](O)CC1(C)C
Right side:
- (3R,3'S)-zeaxanthin [meso-zeaxanthin]: CHEBI:138919; formula C40H56O2, charge 0; SMILES CC1=C(/C=C/C(C)=C/C=C/C(C)=C/C=C/C=C(C)/C=C/C=C(C)/C=C/C2=C(C)C[C@H](O)CC2(C)C)C(C)(C)C[C@H](O)C1
Reaction SMILES (left to right): CC1=C[C@H](O)CC(C)(C)[C@H]1/C=C/C(C)=C/C=C/C(C)=C/C=C/C=C(C)/C=C/C=C(C)/C=C/C1=C(C)C[C@@H](O)CC1(C)C>>CC1=C(/C=C/C(C)=C/C=C/C(C)=C/C=C/C=C(C)/C=C/C=C(C)/C=C/C2=C(C)C[C@H](O)CC2(C)C)C(C)(C)C[C@H](O)C1
Status: approved, chemically balanced.
Cross-references: KEGG R12003; MetaCyc RXN-19294

Enzymes curated in Swiss-Prot (12 proteins, 10 organisms):
- Gallus gallus (Chicken): RPE65, Retinoid isomerohydrolase (Q9YGX2; experimental; PMID:28874556)
- Homo sapiens (Human): RPE65, Retinoid isomerohydrolase (Q16518; experimental; PMID:28874556)
- Ambystoma tigrinum (Eastern tiger salamander): RPE65, Retinoid isomerohydrolase (Q9YI25; by similarity)
- Bos taurus (Bovine): RPE65, Retinoid isomerohydrolase (Q28175; by similarity)
- Canis lupus familiaris (Dog) (Canis familiaris): RPE65, Retinoid isomerohydrolase (Q9TVB8; by similarity)
- Chlorocebus aethiops (Green monkey) (Cercopithecus aethiops): RPE65, Retinoid isomerohydrolase (Q9XT71; by similarity)
- Cynops pyrrhogaster (Japanese fire-bellied newt) (Molge pyrrhogaster): RPE65, Retinoid isomerohydrolase (Q8AXN9; by similarity)
- Danio rerio (Zebrafish) (Brachydanio rerio): rpe65c, Retinal Mueller cells isomerohydrolase (A9C3R8; by similarity); rpe65b, All-trans-retinyl ester 13-cis isomerohydrolase (A9C3R9; by similarity); rpe65a, Retinoid isomerohydrolase (Q6PBW5; by similarity)
- Mus musculus (Mouse): Rpe65, Retinoid isomerohydrolase (Q91ZQ5; by similarity)
- Rattus norvegicus (Rat): Rpe65, Retinoid isomerohydrolase (O70276; by similarity)

Literature: PMID:28874556
